candicidin polyketide synthase FscA
KEGG ortholog K16392
Symbol: fscA

Pathways
  Type I polyketide structures (map01052)

Functional classification
  KEGG Orthology (KO) > Brite Hierarchies > Protein families: metabolism > Polyketide biosynthesis proteins
  Polyketide biosynthesis proteins > Polyketide synthase (PKS) > Modular type I PKS > cis-AT PKS > Candicidin PKS

References
  Chen S et al. Organizational and mutational analysis of a complete FR-008/candicidin gene cluster encoding a structurally related polyene complex. Chem Biol 10:1065-76 (2003) PMID:14652074
